Geranylgeranyl diphosphate biosynthesis in African swine fever virus (isolate Pig/Kenya/KEN-50/1950) (ASFV)

Class: Isoprenoid biosynthesis

Sub-pathway: geranylgeranyl diphosphate from farnesyl diphosphate and isopentenyl diphosphate
Step 1 of 1: Trans-prenyltransferase, gene Ken-086, UniProt P0C9E2, EC 2.5.1.-, 2.5.1.1, 2.5.1.29, 2.5.1.10
  isopentenyl diphosphate + dimethylallyl diphosphate = (2E)-geranyl diphosphate + diphosphate [RHEA:22408]
  isopentenyl diphosphate + (2E)-geranyl diphosphate = (2E,6E)-farnesyl diphosphate + diphosphate [RHEA:19361]
  isopentenyl diphosphate + (2E,6E)-farnesyl diphosphate = (2E,6E,10E)-geranylgeranyl diphosphate + diphosphate [RHEA:17653]
  isopentenyl diphosphate + (2E,6E,10E)-geranylgeranyl diphosphate = (2E,6E,10E,14E)-geranylfarnesyl diphosphate + diphosphate [RHEA:25694]
  Cofactors: Mg(2+)
  Location: Host endoplasmic reticulum. Host membrane; Single-pass membrane protein
  Function: Trans-prenyltransferase that catalyzes the sequential condensation of isopentenyl diphosphate (IPP) with different allylic diphosphates, such as dimethylallyl diphosphate (DMAPP), geranyl diphosphate (GPP), farnesyl diphosphate (FPP) and geranylgeranyl diphosphate (GGPP), farnesyl diphosphate being the best allylic substrate.
